Protein: Rac2 (Rac family small GTPase 2)
Organism: Mus musculus
Source: PhosphoSitePlus regulatory sites
Protein type: G protein; G protein, monomeric; G protein, monomeric, Rho; Motility/polarity/chemotaxis
UniProt: Q05144

Modified sites with a known effect (1):
- K123 ubiquitylation: KLDLRDDkDTIEKLK | domain Ras | function: protein degradation; molecular association, regulation; ubiquitination | protein binding: ALDH2 (induced) | note: rs671 mutation had significantly lower efferocytotic ability compared with wild-type, ALDH2 WT  interacted with RAC2 and stabilized it by inhibited K48-linked polyubiquitination at K123. | PMID 35354308
